# Sodium 1,2-Dipalmitoyl-sn-glycero-3-phospho-(1'-rac-glycerol) Drug Metabolism (SMP0130668, PW132336)

Organism: Homo sapiens
Category: Metabolite Pathway / Metabolic

## Summary
Sodium 1,2-Dipalmitoyl-sn-glycero-3-phospho-(1'-rac-glycerol) is a drug that is not metabolized by the human body as determined by current research and biotransformer analysis. Sodium 1,2-Dipalmitoyl-sn-glycero-3-phospho-(1'-rac-glycerol) passes through the liver and is then excreted from the body mainly through the kidney.

## Proteins
Solute carrier organic anion transporter family member 1B1 (SLCO1B1, Q9Y6L6)

## Compounds and other labels in the diagram
Liver; Sodium

## References
PMID 29126136, PMID 10358072, PMID 10601278, PMID 10644574